GJB3 (gap junction protein, beta 3, 31kDa)
Signalling relations curated in SPIKE. Organism: Homo sapiens.

Interacts with: GJB2 (IP) [PMID 19050930]